3'-phosphoadenylylsulfate:chondroitin 6'-sulfotransferase
KEGG reaction R02181

Equation
3'-Phosphoadenylyl sulfate + Chondroitin <=> Adenosine 3',5'-bisphosphate + Chondroitin 6-sulfate

Compounds
- 3'-Phosphoadenylyl sulfate (C00053, C10H15N5O13P2S)
- Adenosine 3',5'-bisphosphate (C00054, C10H15N5O10P2)
- Chondroitin (C00401, (C14H21NO11)n)
- Chondroitin 6-sulfate (C00635, (C14H21NO14S)n)

Substrate-product pairs
- 3'-Phosphoadenylyl sulfate / Adenosine 3',5'-bisphosphate (RC00007)
- Chondroitin / Chondroitin 6-sulfate (RC00134)

Enzymes
- chondroitin 6-sulfotransferase (EC 2.8.2.17)

Orthologs
- chondroitin 6-sulfotransferase 3 (CHST3, K01020): human CHST3
- chondroitin 6-sulfotransferase 7 (CHST7, K04743): human CHST7

Cross-references
- RHEA: 11111
